Tetrachlorodibenzodioxin (part 19 of 41)
Mus musculus, Comparative Toxicogenomics Database, MeSH D013749

- [Tetrachlorodibenzodioxin co-treated with Ethinyl Estradiol] results in decreased expression of COX7A2L mRNA (PMID 17942748)
- [Tetrachlorodibenzodioxin co-treated with Ethinyl Estradiol] results in increased expression of COX7C mRNA (PMID 17942748)
- [Tetrachlorodibenzodioxin co-treated with EGF protein] inhibits the reaction [[Dexamethasone co-treated with Rosiglitazone co-treated with 1-Methyl-3-isobutylxanthine co-treated with INS1 protein] results in decreased expression of CP mRNA] (PMID 16054899)
- [Tetrachlorodibenzodioxin co-treated with EGF protein] results in increased expression of CP mRNA (PMID 16054899)
- [Tetrachlorodibenzodioxin co-treated with Ethinyl Estradiol] results in increased expression of CP mRNA (PMID 17942748)
- Tetrachlorodibenzodioxin inhibits the reaction [[Dexamethasone co-treated with Rosiglitazone co-treated with 1-Methyl-3-isobutylxanthine co-treated with INS1 protein] results in decreased expression of CP mRNA] (PMID 16054899)
- [Tetrachlorodibenzodioxin co-treated with Ethinyl Estradiol] results in increased expression of CPA3 mRNA (PMID 17942748)
- [Tetrachlorodibenzodioxin co-treated with Ethinyl Estradiol] results in increased expression of CPA5 mRNA (PMID 17942748)
- [Tetrachlorodibenzodioxin co-treated with Ethinyl Estradiol] results in increased expression of CPB1 mRNA (PMID 17942748)
- [Tetrachlorodibenzodioxin co-treated with Ethinyl Estradiol] results in increased expression of CPD mRNA (PMID 17942748)
- [Tetrachlorodibenzodioxin co-treated with Ethinyl Estradiol] results in decreased expression of CPE mRNA (PMID 17942748)
- [TIPARP gene mutant form results in increased susceptibility to Tetrachlorodibenzodioxin] which results in decreased expression of CPEB3 mRNA (PMID 25975270)
- [TIPARP gene mutant form results in increased susceptibility to Tetrachlorodibenzodioxin] which results in increased expression of CPEB4 mRNA (PMID 25975270)
- [Tetrachlorodibenzodioxin affects the methylation of CPM intron] which results in increased expression of CPM mRNA (PMID 33017471, 33017471)
- [Tetrachlorodibenzodioxin co-treated with Ethinyl Estradiol] results in increased expression of CPN1 mRNA (PMID 17942748)
- [Tetrachlorodibenzodioxin co-treated with Ethinyl Estradiol] results in increased expression of CPNE2 mRNA (PMID 17942748)
- [Tetrachlorodibenzodioxin co-treated with Ethinyl Estradiol] results in increased expression of CPNE3 mRNA (PMID 17942748)
- [Tetrachlorodibenzodioxin co-treated with Ethinyl Estradiol] results in increased expression of CPNE8 mRNA (PMID 17942748)
- [Tetrachlorodibenzodioxin co-treated with Estradiol] results in decreased expression of CPOX mRNA (PMID 18691609)
- [Tetrachlorodibenzodioxin co-treated with Ethinyl Estradiol] results in increased expression of CPOX mRNA (PMID 17942748)
- [bisphenol A co-treated with Tetrachlorodibenzodioxin co-treated with 2,4,5,2',4',5'-hexachlorobiphenyl co-treated with Diethylhexyl Phthalate] affects the reaction [[Dietary Fats co-treated with Sucrose] affects the expression of CPT1A mRNA] (PMID 25909471)
- Dietary Fats inhibits the reaction [Tetrachlorodibenzodioxin results in decreased expression of CPT1A mRNA] (PMID 27713108)
- [Tetrachlorodibenzodioxin affects the methylation of CPT1A intron] which results in decreased expression of CPT1A mRNA (PMID 33017471, 33017471)
- [Tetrachlorodibenzodioxin co-treated with 2,4,5,2',4',5'-hexachlorobiphenyl co-treated with Diethylhexyl Phthalate co-treated with bisphenol A] results in increased expression of CPT1A mRNA (PMID 28433925)
- [Tetrachlorodibenzodioxin co-treated with Ethinyl Estradiol] results in increased expression of CPT1A mRNA (PMID 17942748)
- Tetrachlorodibenzodioxin inhibits the reaction [Dietary Fats results in increased expression of CPT1A mRNA] (PMID 27713108)
- [Tetrachlorodibenzodioxin co-treated with 2,4,5,2',4',5'-hexachlorobiphenyl co-treated with Diethylhexyl Phthalate co-treated with bisphenol A] results in increased expression of CPT1B mRNA (PMID 28433925)
- [Tetrachlorodibenzodioxin co-treated with Ethinyl Estradiol] results in increased expression of CPT1B mRNA (PMID 17942748)
- [Tetrachlorodibenzodioxin co-treated with Ethinyl Estradiol] results in increased expression of CPT1C mRNA (PMID 17942748)
- [TIPARP gene mutant form results in increased susceptibility to Tetrachlorodibenzodioxin] which results in decreased expression of CPTP mRNA (PMID 25975270)
- [Tetrachlorodibenzodioxin co-treated with Ethinyl Estradiol] results in increased expression of CRABP2 mRNA (PMID 17942748)
- Tetrachlorodibenzodioxin inhibits the reaction [Tretinoin results in increased expression of CRABP2 mRNA] (PMID 7864861)
- [Tetrachlorodibenzodioxin co-treated with Ethinyl Estradiol] results in increased expression of CRAMP1 mRNA (PMID 17942748)
- [Tetrachlorodibenzodioxin co-treated with Ethinyl Estradiol] results in increased expression of CRAT mRNA (PMID 17942748)
- [TIPARP gene mutant form results in increased susceptibility to Tetrachlorodibenzodioxin] which results in decreased expression of CRCP mRNA (PMID 25975270)
- [Tetrachlorodibenzodioxin co-treated with Ethinyl Estradiol] results in increased expression of CREB1 mRNA (PMID 17942748)
- [TIPARP gene mutant form results in increased susceptibility to Tetrachlorodibenzodioxin] which results in increased expression of CREB3L1 mRNA (PMID 25975270)
- [TIPARP gene mutant form results in increased susceptibility to Tetrachlorodibenzodioxin] which results in decreased expression of CREB3L2 mRNA (PMID 25975270)
- [Tetrachlorodibenzodioxin co-treated with Ethinyl Estradiol] results in increased expression of CREB3L3 mRNA (PMID 17942748)
- [Tetrachlorodibenzodioxin co-treated with 2,4,5,2',4',5'-hexachlorobiphenyl co-treated with Diethylhexyl Phthalate co-treated with bisphenol A] results in decreased expression of CREM mRNA (PMID 28433925)
- [Tetrachlorodibenzodioxin co-treated with Ethinyl Estradiol] results in increased expression of CRIM1 mRNA (PMID 17942748)
- [Tetrachlorodibenzodioxin co-treated with Ethinyl Estradiol] results in increased expression of CRIP1 mRNA (PMID 17942748)
- [Tetrachlorodibenzodioxin co-treated with Ethinyl Estradiol] results in increased expression of CRK mRNA (PMID 17942748)
- [Tetrachlorodibenzodioxin co-treated with Ethinyl Estradiol] results in increased expression of CRNKL1 mRNA (PMID 17942748)
- [Tetrachlorodibenzodioxin co-treated with 2,4,5,2',4',5'-hexachlorobiphenyl co-treated with Diethylhexyl Phthalate co-treated with bisphenol A] results in decreased expression of CROT mRNA (PMID 28433925)
- [Tetrachlorodibenzodioxin affects the methylation of CRTAP intron] which results in decreased expression of CRTAP mRNA (PMID 33017471, 33017471)
- [Tetrachlorodibenzodioxin co-treated with Ethinyl Estradiol] results in increased expression of CRTAP mRNA (PMID 17942748)
- [TIPARP gene mutant form results in increased susceptibility to Tetrachlorodibenzodioxin] which results in increased expression of CRTC3 mRNA (PMID 25975270)
- [Tetrachlorodibenzodioxin co-treated with Ethinyl Estradiol] results in increased expression of CRY1 mRNA (PMID 17942748)
- [Tetrachlorodibenzodioxin co-treated with 2,4,5,2',4',5'-hexachlorobiphenyl co-treated with Diethylhexyl Phthalate co-treated with bisphenol A] results in increased expression of CRY2 mRNA (PMID 28433925)
- [Tetrachlorodibenzodioxin co-treated with Ethinyl Estradiol] results in increased expression of CRYAA mRNA (PMID 17942748)
- [Tetrachlorodibenzodioxin co-treated with Ethinyl Estradiol] results in increased expression of CRYAB mRNA (PMID 17942748)
- [Tetrachlorodibenzodioxin co-treated with Ethinyl Estradiol] results in increased expression of CRYBA1 mRNA (PMID 17942748)
- [Tetrachlorodibenzodioxin co-treated with Ethinyl Estradiol] results in increased expression of CRYBA2 mRNA (PMID 17942748)
- [TIPARP gene mutant form results in increased susceptibility to Tetrachlorodibenzodioxin] which results in increased expression of CRYBG3 mRNA (PMID 25975270)
- [Tetrachlorodibenzodioxin co-treated with Ethinyl Estradiol] results in increased expression of CRYGB mRNA (PMID 17942748)
- CRYGD promotes the reaction [Tetrachlorodibenzodioxin results in increased activity of CYP1A1 protein] (PMID 23997114)
- [Tetrachlorodibenzodioxin co-treated with Ethinyl Estradiol] results in increased expression of CRYGE mRNA (PMID 17942748)
- [Tetrachlorodibenzodioxin co-treated with Ethinyl Estradiol] results in increased expression of CRYGN mRNA (PMID 17942748)
- [Tetrachlorodibenzodioxin co-treated with Ethinyl Estradiol] results in increased expression of CRYGS mRNA (PMID 17942748)
- [Tetrachlorodibenzodioxin co-treated with Ethinyl Estradiol] results in increased expression of CRYL1 mRNA (PMID 17942748)
- Copper inhibits the reaction [Tetrachlorodibenzodioxin results in increased activity of CRYZ protein] (PMID 15297030)
- Copper inhibits the reaction [Tetrachlorodibenzodioxin results in increased expression of CRYZ mRNA] (PMID 15297030)
- Lead inhibits the reaction [Tetrachlorodibenzodioxin results in increased expression of CRYZ mRNA] (PMID 15297030)
- Lead promotes the reaction [Tetrachlorodibenzodioxin results in increased activity of CRYZ protein] (PMID 15297030)
- Mercury promotes the reaction [Tetrachlorodibenzodioxin results in increased activity of CRYZ protein] (PMID 15297030)
- Mercury promotes the reaction [Tetrachlorodibenzodioxin results in increased expression of CRYZ mRNA] (PMID 15297030)
- [Tetrachlorodibenzodioxin co-treated with Ethinyl Estradiol] results in increased expression of CS mRNA (PMID 17942748)
- [Tetrachlorodibenzodioxin co-treated with Ethinyl Estradiol] results in increased expression of CSE1L mRNA (PMID 17942748)
- [TIPARP gene mutant form results in increased susceptibility to Tetrachlorodibenzodioxin] which results in increased expression of CSE1L mRNA (PMID 25975270)
- [Tetrachlorodibenzodioxin co-treated with Ethinyl Estradiol] results in increased expression of CSF1 mRNA (PMID 17942748)
- [Tetrachlorodibenzodioxin co-treated with Ethinyl Estradiol] results in increased expression of CSF1R mRNA (PMID 17942748)
- [Tetrachlorodibenzodioxin co-treated with Ethinyl Estradiol] results in increased expression of CSF2 mRNA (PMID 17942748)
- [Tetrachlorodibenzodioxin co-treated with Ethinyl Estradiol] results in increased expression of CSF2RB2 mRNA (PMID 17942748)
- Tetrachlorodibenzodioxin promotes the reaction [tributyltin results in increased expression of CSF3 mRNA] (PMID 22749964)
- CSK protein promotes the reaction [Tetrachlorodibenzodioxin inhibits the reaction [EGF protein binds to EGFR protein]] (PMID 9664232)
- CSK protein promotes the reaction [Tetrachlorodibenzodioxin promotes the reaction [Triiodothyronine binds to THRA protein]] (PMID 9664232)
- CSK protein promotes the reaction [Tetrachlorodibenzodioxin results in increased expression of FOS protein] (PMID 9664232)
- CSK protein promotes the reaction [Tetrachlorodibenzodioxin results in increased phosphorylation of and results in increased activity of MAPK1 protein] (PMID 9664232)
- CSK protein promotes the reaction [Tetrachlorodibenzodioxin results in increased phosphorylation of and results in increased activity of MAPK3 protein] (PMID 9664232)
- CSK protein results in increased susceptibility to Tetrachlorodibenzodioxin (PMID 9664232)
- geldanamycin inhibits the reaction [CSK protein results in increased susceptibility to Tetrachlorodibenzodioxin] (PMID 9664232)
- Tetrachlorodibenzodioxin inhibits the reaction [PRL protein results in increased expression of CSN1S1 mRNA] (PMID 25265996)
- Tetrachlorodibenzodioxin inhibits the reaction [PRL protein results in increased expression of CSN2 mRNA] (PMID 25265996)
- Tetrachlorodibenzodioxin inhibits the reaction [PRL protein results in increased expression of CSN2 protein] (PMID 25265996)
- [Tetrachlorodibenzodioxin co-treated with Ethinyl Estradiol] results in increased expression of CSNK1G1 mRNA (PMID 17942748)
- [Tetrachlorodibenzodioxin co-treated with Ethinyl Estradiol] results in increased expression of CSNK1G3 mRNA (PMID 17942748)
- [Tetrachlorodibenzodioxin co-treated with Ethinyl Estradiol] results in increased expression of CSNK2A1 mRNA (PMID 17942748)
- [Tetrachlorodibenzodioxin co-treated with Ethinyl Estradiol] results in increased expression of CSNK2A2 mRNA (PMID 17942748)
- [Tetrachlorodibenzodioxin co-treated with Ethinyl Estradiol] results in increased expression of CSNK2B mRNA (PMID 17942748)
- [Tetrachlorodibenzodioxin co-treated with Ethinyl Estradiol] results in increased expression of CSRNP1 mRNA (PMID 17942748)
- [Tetrachlorodibenzodioxin co-treated with Ethinyl Estradiol] results in increased expression of CSRP2 mRNA (PMID 17942748)
- [TIPARP gene mutant form results in increased susceptibility to Tetrachlorodibenzodioxin] which results in decreased expression of CSRP3 mRNA (PMID 25975270)
- [Tetrachlorodibenzodioxin co-treated with Ethinyl Estradiol] results in increased expression of CST6 mRNA (PMID 17942748)
- [Tetrachlorodibenzodioxin co-treated with Ethinyl Estradiol] results in increased expression of CSTB mRNA (PMID 17942748)
- [Tetrachlorodibenzodioxin co-treated with Ethinyl Estradiol] results in increased expression of CSTF1 mRNA (PMID 17942748)
- [Tetrachlorodibenzodioxin co-treated with Ethinyl Estradiol] results in increased expression of CSTF2 mRNA (PMID 17942748)
- [Tetrachlorodibenzodioxin co-treated with Ethinyl Estradiol] results in increased expression of CSTF2T mRNA (PMID 17942748)
- [Tetrachlorodibenzodioxin co-treated with Ethinyl Estradiol] results in increased expression of CSTF3 mRNA (PMID 17942748)
- [Tetrachlorodibenzodioxin co-treated with Ethinyl Estradiol] results in increased expression of CTCF mRNA (PMID 17942748)
- [Tetrachlorodibenzodioxin co-treated with Ethinyl Estradiol] results in increased expression of CTDP1 mRNA (PMID 17942748)
- [Tetrachlorodibenzodioxin co-treated with Ethinyl Estradiol] results in increased expression of CTH mRNA (PMID 17942748)
- [TIPARP gene mutant form results in increased susceptibility to Tetrachlorodibenzodioxin] which results in increased expression of CTH mRNA (PMID 25975270)
- [Tetrachlorodibenzodioxin co-treated with Ethinyl Estradiol] results in increased expression of CTNNA2 mRNA (PMID 17942748)
- benzyloxycarbonylleucyl-leucyl-leucine aldehyde inhibits the reaction [Tetrachlorodibenzodioxin results in decreased expression of CTNNB1 protein] (PMID 39880321)
- [Tetrachlorodibenzodioxin co-treated with Ethinyl Estradiol] results in increased expression of CTNNB1 mRNA (PMID 17942748)
- Tetrachlorodibenzodioxin inhibits the reaction [CTNNB1 protein results in increased expression of LEF1 mRNA] (PMID 24928892)
- Tetrachlorodibenzodioxin promotes the reaction [Cycloheximide results in decreased expression of CTNNB1 protein] (PMID 39880321)
- Tetrachlorodibenzodioxin results in decreased expression of and results in increased ubiquitination of CTNNB1 protein (PMID 39880321)
- [Tetrachlorodibenzodioxin co-treated with Ethinyl Estradiol] results in increased expression of CTPS1 mRNA (PMID 17942748)
- [Tetrachlorodibenzodioxin co-treated with Ethinyl Estradiol] results in increased expression of CTR9 mRNA (PMID 17942748)
- [TIPARP gene mutant form results in increased susceptibility to Tetrachlorodibenzodioxin] which results in increased expression of CTRB1 mRNA (PMID 25975270)
- [Tetrachlorodibenzodioxin co-treated with Ethinyl Estradiol] results in increased expression of CTSA mRNA (PMID 17942748)
- [Tetrachlorodibenzodioxin co-treated with Ethinyl Estradiol] results in increased expression of CTSH mRNA (PMID 17942748)
- Tetrachlorodibenzodioxin inhibits the reaction [tributyltin results in decreased expression of CTSK mRNA] (PMID 22749964)
- Tacrolimus inhibits the reaction [Tetrachlorodibenzodioxin results in increased expression of CTSL protein] (PMID 18172886)
- [Tetrachlorodibenzodioxin co-treated with Ethinyl Estradiol] results in increased expression of CTSL mRNA (PMID 17942748)
- Tetrachlorodibenzodioxin inhibits the reaction [EGF protein results in increased expression of CTSL mRNA] (PMID 15667827)
- [Tetrachlorodibenzodioxin co-treated with Ethinyl Estradiol] results in increased expression of CTSS mRNA (PMID 17942748)
- [Tetrachlorodibenzodioxin co-treated with Ethinyl Estradiol] results in increased expression of CTSW mRNA (PMID 17942748)
- [Tetrachlorodibenzodioxin co-treated with Ethinyl Estradiol] results in increased expression of CTSZ mRNA (PMID 17942748)
- [Tetrachlorodibenzodioxin co-treated with Ethinyl Estradiol] results in increased expression of CUTC mRNA (PMID 17942748)
- [Tetrachlorodibenzodioxin co-treated with Ethinyl Estradiol] results in increased expression of CUX1 mRNA (PMID 17942748)
- [Tetrachlorodibenzodioxin co-treated with Ethinyl Estradiol] results in increased expression of CUX2 mRNA (PMID 17942748)
- Tetrachlorodibenzodioxin inhibits the reaction [EGF protein results in increased expression of CX3CL1 mRNA] (PMID 15667827)
- Tetrachlorodibenzodioxin promotes the reaction [[Dexamethasone co-treated with Rosiglitazone co-treated with 1-Methyl-3-isobutylxanthine co-treated with INS1 protein] results in increased expression of CX3CL1 mRNA] (PMID 16054899)
- [TIPARP gene mutant form results in increased susceptibility to Tetrachlorodibenzodioxin] which results in increased expression of CXADR mRNA (PMID 25975270)
- parthenolide inhibits the reaction [Tetrachlorodibenzodioxin results in increased expression of CXCL1 mRNA] (PMID 17320037)
- [Tetrachlorodibenzodioxin co-treated with EGF protein] inhibits the reaction [[Dexamethasone co-treated with Rosiglitazone co-treated with 1-Methyl-3-isobutylxanthine co-treated with INS1 protein] results in decreased expression of CXCL1 mRNA] (PMID 16054899)
- [Tetrachlorodibenzodioxin co-treated with EGF protein] results in increased expression of CXCL1 mRNA (PMID 16054899)
- [Tetrachlorodibenzodioxin co-treated with Ethinyl Estradiol] results in increased expression of CXCL1 mRNA (PMID 17942748)
- Tetrachlorodibenzodioxin inhibits the reaction [[Dexamethasone co-treated with Rosiglitazone co-treated with 1-Methyl-3-isobutylxanthine co-treated with INS1 protein] results in decreased expression of CXCL1 mRNA] (PMID 16054899)
- Tetrachlorodibenzodioxin inhibits the reaction [Dextran Sulfate results in increased secretion of CXCL1 protein] (PMID 21858153)
- Tetrachlorodibenzodioxin inhibits the reaction [EGF protein results in increased expression of CXCL1 mRNA] (PMID 15667827)
- [Tetrachlorodibenzodioxin co-treated with Ethinyl Estradiol] results in increased expression of CXCL10 mRNA (PMID 17942748)
- [Tetrachlorodibenzodioxin co-treated with EGF protein] inhibits the reaction [[Dexamethasone co-treated with Rosiglitazone co-treated with 1-Methyl-3-isobutylxanthine co-treated with INS1 protein] results in decreased expression of CXCL12 mRNA] (PMID 16054899)
- [Tetrachlorodibenzodioxin co-treated with EGF protein] results in increased expression of CXCL12 mRNA (PMID 16054899)
- Tetrachlorodibenzodioxin inhibits the reaction [[Dexamethasone co-treated with Rosiglitazone co-treated with 1-Methyl-3-isobutylxanthine co-treated with INS1 protein] results in decreased expression of CXCL12 mRNA] (PMID 16054899)
- Tetrachlorodibenzodioxin inhibits the reaction [EGF protein results in increased expression of CXCL12 mRNA] (PMID 15667827)
- [TIPARP gene mutant form results in increased susceptibility to Tetrachlorodibenzodioxin] which results in decreased expression of CXCL12 mRNA (PMID 25975270)
- [Tetrachlorodibenzodioxin co-treated with Ethinyl Estradiol] results in increased expression of CXCL14 mRNA (PMID 17942748)
- Arachidonic Acid promotes the reaction [Tetrachlorodibenzodioxin results in increased expression of CXCL15 mRNA] (PMID 19063610)
- arachidonyltrifluoromethane inhibits the reaction [Tetrachlorodibenzodioxin results in increased expression of CXCL15 mRNA] (PMID 19063610)
- Colforsin promotes the reaction [Tetrachlorodibenzodioxin results in increased expression of CXCL15 mRNA] (PMID 19063610)
- Tetrachlorodibenzodioxin promotes the reaction [Lipopolysaccharides results in increased expression of CXCL2 mRNA] (PMID 23999131)
- [TIPARP gene mutant form results in increased susceptibility to Tetrachlorodibenzodioxin] which results in increased expression of CXCL2 mRNA (PMID 25975270)
- Tetrachlorodibenzodioxin promotes the reaction [Lipopolysaccharides results in increased expression of CXCL3 mRNA] (PMID 23999131)
- IL1B protein promotes the reaction [Tetrachlorodibenzodioxin results in increased expression of CXCL5 mRNA] (PMID 28973351)
- N-(2-(3H-indol-3-yl)ethyl)-9-isopropyl-2-(5-methyl-3-pyridyl)purin-6-amine inhibits the reaction [Tetrachlorodibenzodioxin results in increased expression of CXCL5 mRNA] (PMID 28973351)
- [Tetrachlorodibenzodioxin co-treated with EGF protein] inhibits the reaction [[Dexamethasone co-treated with Rosiglitazone co-treated with 1-Methyl-3-isobutylxanthine co-treated with INS1 protein] results in decreased expression of CXCL5 mRNA] (PMID 16054899)
- [Tetrachlorodibenzodioxin co-treated with EGF protein] results in increased expression of CXCL5 mRNA (PMID 16054899)
- Tetrachlorodibenzodioxin inhibits the reaction [[Dexamethasone co-treated with Rosiglitazone co-treated with 1-Methyl-3-isobutylxanthine co-treated with INS1 protein] results in decreased expression of CXCL5 mRNA] (PMID 16054899)
- Tetrachlorodibenzodioxin inhibits the reaction [EGF protein results in increased expression of CXCL5 mRNA] (PMID 15667827)
- [TIPARP gene mutant form results in increased susceptibility to Tetrachlorodibenzodioxin] which results in increased expression of CXCR5 mRNA (PMID 25975270)
- [TIPARP gene mutant form results in increased susceptibility to Tetrachlorodibenzodioxin] which results in increased expression of CXCR7 mRNA (PMID 25975270)
- [Tetrachlorodibenzodioxin co-treated with Ethinyl Estradiol] results in increased expression of CXXC5 mRNA (PMID 17942748)
- [TIPARP gene mutant form results in increased susceptibility to Tetrachlorodibenzodioxin] which results in increased expression of CXXC5 mRNA (PMID 25975270)
- [Tetrachlorodibenzodioxin co-treated with Ethinyl Estradiol] results in increased expression of CYB561D2 mRNA (PMID 17942748)
- [Tetrachlorodibenzodioxin co-treated with Ethinyl Estradiol] results in increased expression of CYB5A mRNA (PMID 17942748)
- [Tetrachlorodibenzodioxin co-treated with 2,4,5,2',4',5'-hexachlorobiphenyl co-treated with Diethylhexyl Phthalate co-treated with bisphenol A] results in decreased expression of CYB5R3 mRNA (PMID 28433925)
- [Tetrachlorodibenzodioxin co-treated with Ethinyl Estradiol] results in increased expression of CYC1 mRNA (PMID 17942748)
- [Tetrachlorodibenzodioxin co-treated with Ethinyl Estradiol] results in increased expression of CYCS mRNA (PMID 17942748)
- [Tetrachlorodibenzodioxin co-treated with Ethinyl Estradiol] results in increased expression of CYFIP1 mRNA (PMID 17942748)
- [TIPARP gene mutant form results in increased susceptibility to Tetrachlorodibenzodioxin] which results in increased expression of CYFIP2 mRNA (PMID 25975270)
- [Tetrachlorodibenzodioxin co-treated with Ethinyl Estradiol] results in increased expression of CYGB mRNA (PMID 17942748)
- [Tetrachlorodibenzodioxin co-treated with Ethinyl Estradiol] results in increased expression of CYP11A1 mRNA (PMID 17942748)
- 2,2',3,4,4',5',6-heptabromodiphenyl ether inhibits the reaction [Tetrachlorodibenzodioxin results in increased activity of CYP1A1 protein] (PMID 16601081)
- 2,2',4,4',5-brominated diphenyl ether inhibits the reaction [Tetrachlorodibenzodioxin results in increased activity of CYP1A1 protein] (PMID 16601081)
- 2,2',4,4'-tetrabromodiphenyl ether inhibits the reaction [Tetrachlorodibenzodioxin results in increased activity of CYP1A1 protein] (PMID 16601081)
- 2-(2-amino-3-methoxyphenyl)-4H-1-benzopyran-4-one inhibits the reaction [Tetrachlorodibenzodioxin results in increased expression of CYP1A1 protein] (PMID 28836330)
- 2,3,3',4,4',5-hexachlorobiphenyl inhibits the reaction [Tetrachlorodibenzodioxin results in increased activity of CYP1A1 protein] (PMID 16750337)
- 2,3,3',4,4'-pentachlorobiphenyl inhibits the reaction [Tetrachlorodibenzodioxin results in increased activity of CYP1A1 protein] (PMID 16750337)
- 2,3,3',4,4'-pentachlorobiphenyl inhibits the reaction [Tetrachlorodibenzodioxin results in increased expression of CYP1A1 mRNA] (PMID 16750337)
- 2,3',4,4',5-pentachlorobiphenyl inhibits the reaction [Tetrachlorodibenzodioxin results in increased activity of CYP1A1 protein] (PMID 16750337)
- 2,3',4,4',5-pentachlorobiphenyl inhibits the reaction [Tetrachlorodibenzodioxin results in increased expression of CYP1A1 mRNA] (PMID 16750337)
- 2,4,5,2',4',5'-hexachlorobiphenyl inhibits the reaction [Tetrachlorodibenzodioxin results in increased expression of CYP1A1 mRNA] (PMID 12628580)
- 2,5,2',5'-tetrachlorobiphenyl inhibits the reaction [Tetrachlorodibenzodioxin results in increased expression of CYP1A1 mRNA] (PMID 12051995)
- 2-Aminopurine inhibits the reaction [Tetrachlorodibenzodioxin results in increased activity of CYP1A1 protein] (PMID 1312672)
- 2-Aminopurine inhibits the reaction [Tetrachlorodibenzodioxin results in increased expression of CYP1A1 mRNA] (PMID 1312672)
- 2-hydroxyestradiol promotes the reaction [Tetrachlorodibenzodioxin results in increased activity of CYP1A1 protein] (PMID 12093619)
- 2-methyl-2H-pyrazole-3-carboxylic acid (2-methyl-4-o-tolylazophenyl)amide inhibits the reaction [Tetrachlorodibenzodioxin results in increased expression of CYP1A1 mRNA] (PMID 31878777)
- 2-methyl-2H-pyrazole-3-carboxylic acid (2-methyl-4-o-tolylazophenyl)amide inhibits the reaction [Tetrachlorodibenzodioxin results in increased expression of CYP1A1 protein] (PMID 24013123, 28836330, 31878777)
- 3'-methoxy-4'-nitroflavone inhibits the reaction [Tetrachlorodibenzodioxin results in increased expression of CYP1A1 protein] (PMID 11353134, 12859983, 24013123)
- 4-(4-fluorophenyl)-2-(4-hydroxyphenyl)-5-(4-pyridyl)imidazole inhibits the reaction [Tetrachlorodibenzodioxin results in increased expression of CYP1A1 protein] (PMID 12213569)
- 4-hydroxyestradiol promotes the reaction [Tetrachlorodibenzodioxin results in increased activity of CYP1A1 protein] (PMID 12093619)
- 6-methyl-1,3,8-trichlorodibenzofuran inhibits the reaction [Tetrachlorodibenzodioxin results in increased activity of CYP1A1 protein] (PMID 1329656)
- 6-methyl-1,3,8-trichlorodibenzofuran inhibits the reaction [Tetrachlorodibenzodioxin results in increased expression of CYP1A1 mRNA] (PMID 1329656)
- actein inhibits the reaction [Tetrachlorodibenzodioxin results in increased expression of CYP1A1 protein] (PMID 28836330)
- AG-879 inhibits the reaction [Tetrachlorodibenzodioxin results in increased expression of CYP1A1 mRNA] (PMID 11163336)
- alpha-naphthoflavone inhibits the reaction [Tetrachlorodibenzodioxin results in increased activity of CYP1A1 protein] (PMID 12093619, 1329656, 18308446)
- alpha-naphthoflavone inhibits the reaction [Tetrachlorodibenzodioxin results in increased expression of CYP1A1 mRNA] (PMID 12051995, 12111005, 1329656)
- ammonium metavanadate affects the reaction [Tetrachlorodibenzodioxin results in increased expression of CYP1A1 mRNA] (PMID 22611038)
- [andrographolide co-treated with Tetrachlorodibenzodioxin] results in increased expression of CYP1A1 mRNA (PMID 17825862)
- Arachidonic Acid inhibits the reaction [Tetrachlorodibenzodioxin results in increased expression of CYP1A1 mRNA] (PMID 19063610)
- Arecoline inhibits the reaction [Tetrachlorodibenzodioxin results in increased activity of CYP1A1 protein] (PMID 17707585)
- Arsenic inhibits the reaction [Tetrachlorodibenzodioxin results in increased activity of CYP1A1 protein] (PMID 15337587)
- Arsenic promotes the reaction [Tetrachlorodibenzodioxin results in increased expression of CYP1A1 mRNA] (PMID 15337587)
- Arsenic promotes the reaction [Tetrachlorodibenzodioxin results in increased expression of CYP1A1 protein] (PMID 15337587)
- [Arsenic Trioxide co-treated with Tetrachlorodibenzodioxin] results in increased stability of CYP1A1 mRNA (PMID 37423394)
- [Arsenic Trioxide co-treated with Tetrachlorodibenzodioxin] results in increased stability of CYP1A1 protein (PMID 37423394)
- Arsenic Trioxide inhibits the reaction [Tetrachlorodibenzodioxin results in increased expression of and results in increased activity of CYP1A1 protein] (PMID 35872050)
- Arsenic Trioxide inhibits the reaction [Tetrachlorodibenzodioxin results in increased expression of CYP1A1 mRNA] (PMID 35872050)
- Arsenic Trioxide promotes the reaction [Tetrachlorodibenzodioxin results in increased expression of and results in increased activity of CYP1A1 protein] (PMID 37423394)
- Arsenic Trioxide promotes the reaction [Tetrachlorodibenzodioxin results in increased expression of CYP1A1 mRNA] (PMID 37423394)
- Arsenic Trioxide promotes the reaction [Tetrachlorodibenzodioxin results in increased expression of CYP1A1 protein] (PMID 37423394)
- arsenite affects the reaction [Tetrachlorodibenzodioxin results in increased expression of CYP1A1 mRNA] (PMID 23369756)
- arsenite inhibits the reaction [Tetrachlorodibenzodioxin results in increased expression of CYP1A1 mRNA] (PMID 15630080, 23369756)
- benzyloxycarbonyl-isoleucyl-glutamyl(O-tert-butyl)-alanyl-leucinal promotes the reaction [Tetrachlorodibenzodioxin results in increased expression of CYP1A1 mRNA] (PMID 10722677)
- benzyloxycarbonylleucyl-leucyl-leucine aldehyde inhibits the reaction [Tetrachlorodibenzodioxin results in increased activity of CYP1A1 protein] (PMID 18835339)
